Models of interactions within the destruction complex (A) and the catalytic cycle of the destruction complex (B)
Destruction Complex Function in the Wnt Signaling Pathway of Drosophila Requires Multiple Interactions Between Adenomatous Polyposis Coli 2 and Armadillo. Ezgi Kunttas-Tatli, et al. Genetics. 2012 Mar;190(3):1059-1075. PMC3296242, F8

Models of interactions within the destruction complex (A) and the catalytic cycle of the destruction complex (B). (A) On the basis of the ability of Axin and APC to self-associate in vivo, we predict that these interactions contribute to the assembly of the functional “destructosome”. We have depicted Axin and APC here as dimers, but the formation of higher-order assemblages has not been ruled out. (B) Step 1: the APC–Axin–kinase complex assembles onto the Axin scaffold. APC is in its non-P state. Step 2: βcat enters the complex via interactions with Axin and Arm repeats 1–5 and with the extended region of a 20R of APC through Arm repeats 5–9. Step 3: GSK3β and CKI phosphorylate both βcat and APC. This results in the loss of the Axin–βcat interaction as P-APC outcompetes Axin. Step 4: The P-APC-P–βcat complex dissociates from Axin. Step 5: Proteosome-associated chaperones separate APC and βcat. βcat proceeds to degradation by the proteosome while P-APC is released. Step 6: P-APC is dephosphorylated, perhaps via PP2A. It is now able to reenter the Axin–kinase complex.

Possible Homo sapiens genes, matched automatically to the figure's text: APC, APC2, CTNNB1
